The DNA-Origami-Protein Nanopore (DOP-NP) Family (TC 1.D.203)

Transporter Classification Database family. Class 1: Channels/Pores; subclass 1.D: Non-Ribosomally Synthesized Channels.

The DNA-Origami-Protein Nanopore (DOP-NP) Family Functionalized DNA-origami-protein nanopores generate large transmembrane channels with programmable size-selectivity (Shen et al. 2023). The DNA-origami technique has enabled the engineering of transmembrane nanopores with programmable size and functionality, showing promise for building biosensors and synthetic cells. Shen et al. 2023 took advantage of pneumolysin (PLY; TC# 1.C.12.1.5), a bacterial toxin that potently forms wide ring-like channels in cell membranes, to construct hybrid DNA-protein nanopores. This PLY-DNA-origami complex, in which a DNA-origami ring corrals up to 48 copies of PLY, targets the cholesterol-rich membranes of liposomes and red blood cells, readily forming uniformly sized pores with an average inner diameter of approximately 22 nm. Such hybrid nanopores facilitate the exchange of macromolecules between perforated liposomes and their environment, with the exchange rate negatively correlating with the macromolecule size (diameters of gyration: 8-22 nm). The DNA ring can be decorated with intrinsically disordered nucleoporins to further restrict the diffusion of traversing molecules, highlighting the programmability of the hybrid nanopores. PLY-DNA pores provide an enabling biophysical tool for studying the cross-membrane translocation of ultralarge molecules and open new opportunities for analytical chemistry, synthetic biology, and nanomedicine (Shen et al. 2023). Reconstitution of Ultrawide DNA Origami Pores in Liposomes for Transmembrane Transport of Macromoleculeshas been achieved (Fragasso et al. 2021).